Curated chemical-gene interactions, Comparative Toxicogenomics Database
Organism: Homo sapiens

Interactions in context:
- UGT2B15 protein results in increased abundance of the compound (PMID 7835232)

Compound: phenolphthalein glucuronide (MeSH C016651)
